Causal activity model. Organism: Homo sapiens.

1. protein serine/threonine kinase activity, enabled by AKT1 [direct assay: PMID 30504268]
   input: MICU1 [PMID 30504268]
   occurs in: mitochondrial intermembrane space [GO_REF:0000024]
   part of: negative regulation of protein maturation (part of cellular response to rapamycin) [GO_REF:0000024]
   directly negatively regulates (-) step 2 (MICU1 calcium ion sensor activity) [direct assay: PMID 30504268]
2. calcium ion sensor activity, enabled by MICU1 [direct assay: PMID 32494073]
   input: calcium(2+) (located in mitochondrial intermembrane space) [PMID 32494073]
   occurs in: mitochondrial inner membrane [PMID 32494073]
   part of: cellular response to calcium ion (part of calcium import into the mitochondrion) [PMID 32494073]
   directly positively regulates (+) step 4 (MCU calcium channel activity) [direct assay: PMID 32494073]; step 3 (MICU2 calcium ion sensor activity) [direct assay: PMID 32494073]
3. calcium ion sensor activity, enabled by MICU2 [direct assay: PMID 32494073]
   occurs in: mitochondrial inner membrane [PMID 32494073]
   part of: cellular response to calcium ion (part of calcium import into the mitochondrion) [PMID 32494073]
   directly positively regulates (+) step 4 (MCU calcium channel activity) [direct assay: PMID 32494073]
4. calcium channel activity, enabled by MCU [direct assay, mutant phenotype: PMID 21685888, PMID 23755363, PMID 24560927]
   calcium(2+) (located in mitochondrial intermembrane space) => calcium(2+) (located in mitochondrial matrix) [PMID 21685888, PMID 23755363, PMID 24560927]
   occurs in: mitochondrial inner membrane [PMID 21685886, PMID 21685888, PMID 23755363]
   part of: calcium import into the mitochondrion [PMID 22925203, PMID 23755363]

Gene products: AKT1, MCU, MICU1, MICU2

Model: AKT1 affect mitochondrial calcium uptake in response to rapamycin by mediating phosphorylation of MICU1 (Human).